MNXR193416: 3-(aryl)acrylate reductase

Reaction: a reduced electron-transfer flavoprotein (MNXM2229) + 4-Methyl-2-pentenoic acid (MNXM36569) = an oxidized electron-transfer flavoprotein (MNXM53428) + 4-methylpentanoate (MNXM57849)
Not balanced or not checked.
Compounds:
- a reduced electron-transfer flavoprotein (MNXM2229; metacycM:ETF-Reduced), C13H13N4O2*, charge 0, SMILES [*]CN1C2=C(C=C(C)C(C)=C2)NC2=C1NC(=O)NC2=O
- 4-Methyl-2-pentenoic acid (MNXM36569; chebi:173387), C6H10O2, charge 0, SMILES CC(C)/C=C/C(=O)O
- an oxidized electron-transfer flavoprotein (MNXM53428; metacycM:ETF-Oxidized), C13H10N4O2*, charge -1, SMILES [*]CN1C2=CC(C)=C(C)C=C2N=C2C(=O)[N-]C(=O)N=C21
- 4-methylpentanoate (MNXM57849; chebi:74904), C6H11O2, charge -1, SMILES CC(C)CCC(=O)[O-]
EC numbers: 1.3.8.15 (3-(aryl)acrylate reductase)

The same reaction in each source database:
- MetaCyc RXN-21788: 4-methylpentanoate + an oxidized electron-transfer flavoprotein + H+ <= (2E)-4-methylpent-2-enoate + a reduced electron-transfer flavoprotein
